# 13-cis-Retinol
KEGG compound C19962
Also called: Neovitamin A

## Reactions
- Retinyl ester + H2O <=> 13-cis-Retinol + Fatty acid (R09826, EC 3.1.1.90)
